Organism: Bos taurus (Bovine)

Member: tRNA (guanine-N(7)-)-methyltransferase, gene METTL1, UniProt Q2YDF1, EC 2.1.1.33, 2.1.1.-
  guanosine(46) in tRNA + S-adenosyl-L-methionine = N(7)-methylguanosine(46) in tRNA + S-adenosyl-L-homocysteine [RHEA:42708]
  a guanosine in mRNA + S-adenosyl-L-methionine => an N(7)-methylguanosine in mRNA + S-adenosyl-L-homocysteine [RHEA:60508]
  a guanosine in miRNA + S-adenosyl-L-methionine => an N(7)-methylguanosine in miRNA + S-adenosyl-L-homocysteine [RHEA:60512]
  Location: Nucleus
  Function: Catalytic component of METTL1-WDR4 methyltransferase complex that mediates the formation of N(7)-methylguanine in a subset of RNA species, such as tRNAs, mRNAs and microRNAs (miRNAs). Catalyzes the formation of N(7)-methylguanine at position 46 (m7G46) in a large subset of tRNAs that contain the 5'-RAGGU-3' motif within the variable loop. M7G46 interacts with C13-G22 in the D-loop to stabilize tRNA tertiary structure and protect tRNAs from decay. Also acts as a methyltransferase for a subset of internal N(7)-methylguanine in mRNAs. Internal N(7)-methylguanine methylation of mRNAs in response to stress promotes their relocalization to stress granules, thereby suppressing their translation. Also methylates a specific subset of miRNAs, such as let-7. N(7)-methylguanine methylation of let-7 miRNA promotes let-7 miRNA processing by disrupting an inhibitory secondary structure within the primary miRNA transcript (pri-miRNA). Acts as a regulator of embryonic stem cell self-renewal and differentiation.
  Evidence for the pathway: by sequence model
Member: tRNA (guanine-N(7)-)-methyltransferase non-catalytic subunit WDR4, gene WDR4, UniProt A7E3S5
  Location: Nucleus. Chromosome
  Function: Non-catalytic component of the METTL1-WDR4 methyltransferase complex required for the formation of N(7)-methylguanine in a subset of RNA species, such as tRNAs, mRNAs and microRNAs (miRNAs). In the METTL1-WDR4 methyltransferase complex, WDR4 acts as a scaffold for tRNA-binding. Required for the formation of N(7)-methylguanine at position 46 (m7G46) in a large subset of tRNAs that contain the 5'-RAGGU-3' motif within the variable loop. M7G46 interacts with C13-G22 in the D-loop to stabilize tRNA tertiary structure and protect tRNAs from decay. Also required for the formation of N(7)-methylguanine at internal sites in a subset of mRNAs. Also required for methylation of a specific subset of miRNAs, such as let-7. Independently of METTL1, also plays a role in genome stability: localizes at the DNA replication site and regulates endonucleolytic activities of FEN1.
  Evidence for the pathway: by sequence model

Pathway: N(7)-methylguanine-tRNA biosynthesis (trna modification) in Bos taurus (Bovine).
